Organism: Saccharomyces cerevisiae S288C

Components:
1. CKA1 (Casein kinase II subunit alpha, UniProt P15790), 2 copies
2. RRP7 (Ribosomal RNA-processing protein 7, UniProt P25368)
3. CKB2 (Casein kinase II subunit beta', UniProt P38930), 1 copy
4. CKB1 (Casein kinase II subunit beta, UniProt P43639), 1 copy
5. UTP22 (U3 small nucleolar RNA-associated protein 22, UniProt P53254)

EC: 2.7.11.1
PDB structures: 4m5d
Evidence: biological system reconstruction evidence based on inference from background scientific knowledge used in manual assertion (ECO:0005547)
References: PMID 17515605

Complex: UTP-C complex variant 2
Complex Portal accession: CPX-771

A subcomplex of the 90S preribosome required for early processing of 18S rRNA and 40S ribosome formation.

Properties: A sub-unit of the small subunit (SSU) processome, a 2.2 MDa ribonucleoprotein complex involved in the processing, assembly and maturation of the SSU ribosome.

Gene Ontology: ribosomal small subunit assembly (GO:0000028); protein serine/threonine kinase activity (GO:0004674); UTP-C complex (GO:0034456)